Reaction: trimethylamine + (3R)-3-hydroxy-4-oxobutanoate + NAD(+) + H2O = NADH + (R)-carnitine + H(+) + O2
Mass and charge balanced.

The same reaction in each source database:
- KEGG: L-Carnitine + NADH + H+ + Oxygen <=> (3R)-3-Hydroxy-4-oxobutanoate + Trimethylamine + NAD+ + H2O
- Rhea: (R)-carnitine + NADH + O2 + H(+) = (3R)-3-hydroxy-4-oxobutanoate + trimethylamine + NAD(+) + H2O
- ModelSEED: NADH + O2 + H+ + Carnitine = H2O + NAD + (CH3)3N + D,L-malic semialdehyde

Names: L-carnitine,NADH:oxygen oxidoreductase (trimethylamine-forming); RXN-5921.c.metaexp.CARNITINE_NAD_NADH; carnitine monooxygenase
EC numbers: 1.14.13.239 (carnitine monooxygenase)
Source identifiers: KEGG R11875, Rhea 55396, ModelSEED rxn37258
MetaNetX MNXR170491
